# dicyclomine
Type: synthetic organic, approved drug

Targets:
- M1 receptor [CHRM1] (antagonist; pKi 9.1; human)
- M2 receptor [CHRM2] (antagonist; pKi 6.6; human; PMID 2704370)
- M3 receptor [CHRM3] (antagonist; pKi 9.0; human)
- M4 receptor [CHRM4] (antagonist; pKi 8.3; human; PMID 29860464)